Stard6 (MGI:MGI:2156774)
GO-CAM causal activity model. Organism: Mus musculus.

Annotated activities:
- Stard6 has cholesterol binding [sequence alignment: PMID 12011452]
- Stard6 has no recorded biological process [no data found: GO_REF:0000015]